MNXR202452: reaction in the MetaNetX namespace

Reaction: AH2 + (2R)-annullatin F = (2R,9S)-annullatin H + A
Not balanced or not checked.
Compounds:
- AH2 (MNXM1105763; chebi:17499), H4*, charge 0, SMILES [H][*]([H])([H])[H]
- (2R)-annullatin F (MNXM1379432; chebi:195226), C17H24O4, charge 0, SMILES CCCCC(=O)C1=CC=C2C[C@H](C(C)(C)O)OC2=C1CO
- (2R,9S)-annullatin H (MNXM1379431; chebi:195225), C17H26O4, charge 0, SMILES CCCC[C@H](O)C1=CC=C2C[C@H](C(C)(C)O)OC2=C1CO
- A (MNXM35; chebi:13193), H4*, charge 0, SMILES [H][*]([H])([H])[H]

The same reaction in each source database:
- Rhea 76427: (2R,9S)-annullatin H + A = (2R)-annullatin F + AH2
